CDP-diacylglycerol biosynthesis in Arabidopsis thaliana (Mouse-ear cress)

Class: Phospholipid metabolism

Sub-pathway: CDP-diacylglycerol from sn-glycerol 3-phosphate
Step 1 of 3: Glycerol-3-phosphate acyltransferase, chloroplastic, gene ATS1 (At1g32200), UniProt Q43307, EC 2.3.1.15
  sn-glycerol 3-phosphate + an acyl-CoA => a 1-acyl-sn-glycero-3-phosphate + CoA [RHEA:15325] PMID:7678766
  Location: Plastid, chloroplast stroma
Step 1 of 3: Glycerol-3-phosphate acyltransferase 1, gene GPAT1 (At1g06520), UniProt Q9SHJ5, EC 2.3.1.15
  sn-glycerol 3-phosphate + an acyl-CoA = a 1-acyl-sn-glycero-3-phosphate + CoA [RHEA:15325] PMID:12897259
  Location: Membrane; Multi-pass membrane protein. Mitochondrion
  Function: Esterifies acyl-group from acyl-ACP to the sn-1 position of glycerol-3-phosphate, an essential step in glycerolipid biosynthesis. Involved in pollen development, by being required for tapetum differentiation and male fertility. In addition to the sporophytic effect, it also exerts a gametophytic effect on pollen performance.
Step 1 of 3: Probable glycerol-3-phosphate acyltransferase 2, gene GPAT2 (At1g02390), UniProt Q9FZ22, EC 2.3.1.15
  sn-glycerol 3-phosphate + an acyl-CoA = a 1-acyl-sn-glycero-3-phosphate + CoA [RHEA:15325]
  Location: Membrane; Multi-pass membrane protein
  Function: Esterifies acyl-group from acyl-ACP to the sn-1 position of glycerol-3-phosphate, an essential step in glycerolipid biosynthesis.
Step 1 of 3: Probable glycerol-3-phosphate acyltransferase 3, gene GPAT3 (At4g01950), UniProt Q9SYJ2, EC 2.3.1.15
  sn-glycerol 3-phosphate + an acyl-CoA = a 1-acyl-sn-glycero-3-phosphate + CoA [RHEA:15325]
  Location: Membrane; Multi-pass membrane protein
  Function: Esterifies acyl-group from acyl-ACP to the sn-1 position of glycerol-3-phosphate, an essential step in glycerolipid biosynthesis.
Step 1 of 3: Glycerol-3-phosphate acyltransferase 5, gene GPAT5 (At3g11430), UniProt Q9CAY3, EC 2.3.1.15
  sn-glycerol 3-phosphate + an acyl-CoA = a 1-acyl-sn-glycero-3-phosphate + CoA [RHEA:15325] PMID:12897259
  Location: Membrane; Multi-pass membrane protein
Step 1 of 3: Glycerol-3-phosphate acyltransferase 7, gene GPAT7 (At5g06090), UniProt Q9LHS7, EC 2.3.1.15
  sn-glycerol 3-phosphate + an acyl-CoA = a 1-acyl-sn-glycero-3-phosphate + CoA [RHEA:15325] PMID:12897259
  Location: Membrane; Multi-pass membrane protein
  Function: Esterifies acyl-group from acyl-ACP to the sn-1 position of glycerol-3-phosphate, an essential step in glycerolipid biosynthesis.
Step 1 of 3: Probable glycerol-3-phosphate acyltransferase 8, gene GPAT8 (At4g00400/At4g00410), UniProt Q5XF03, EC 2.3.1.15
  sn-glycerol 3-phosphate + an acyl-CoA = a 1-acyl-sn-glycero-3-phosphate + CoA [RHEA:15325]
  Location: Membrane; Multi-pass membrane protein
Step 2 of 3: 1-acyl-sn-glycerol-3-phosphate acyltransferase LPAT1, chloroplastic, gene LPAT1 (At4g30580), UniProt Q8GXU8, EC 2.3.1.51, 2.3.1.n4
  a fatty acyl-[ACP] + a 1-acyl-sn-glycero-3-phosphate => a 1,2-diacyl-sn-glycero-3-phosphate + holo-[ACP] [RHEA:42296] PMID:15169931
  a 1-acyl-sn-glycero-3-phosphate + an acyl-CoA => a 1,2-diacyl-sn-glycero-3-phosphate + CoA [RHEA:19709] PMID:14976237
  Location: Plastid, chloroplast membrane; Multi-pass membrane protein
  Evidence for the pathway: curator inference
Step 2 of 3: 1-acyl-sn-glycerol-3-phosphate acyltransferase 2, gene LPAT2 (At3g57650), UniProt Q8LG50, EC 2.3.1.51
  a 1-acyl-sn-glycero-3-phosphate + an acyl-CoA = a 1,2-diacyl-sn-glycero-3-phosphate + CoA [RHEA:19709] PMID:15772283
  Location: Endoplasmic reticulum membrane; Multi-pass membrane protein
Step 2 of 3: 1-acyl-sn-glycerol-3-phosphate acyltransferase 3, gene LPAT3 (At1g51260), UniProt Q9SYC8, EC 2.3.1.51
  a 1-acyl-sn-glycero-3-phosphate + an acyl-CoA = a 1,2-diacyl-sn-glycero-3-phosphate + CoA [RHEA:19709] PMID:15772283
  Location: Membrane; Multi-pass membrane protein
Step 2 of 3: Probable 1-acyl-sn-glycerol-3-phosphate acyltransferase 4, gene LPAT4 (At1g75020), UniProt Q8L4Y2, EC 2.3.1.51
  a 1-acyl-sn-glycero-3-phosphate + an acyl-CoA = a 1,2-diacyl-sn-glycero-3-phosphate + CoA [RHEA:19709]
  Location: Membrane; Multi-pass membrane protein
  Function: May convert lysophosphatidic acid (LPA) into phosphatidic acid by incorporating acyl moiety at the 2 position (By similarity). Has no activity when expressed in bacteria or yeast.
Step 2 of 3: Probable 1-acyl-sn-glycerol-3-phosphate acyltransferase 5, gene LPAT5 (At3g18850), UniProt Q9LHN4, EC 2.3.1.51
  a 1-acyl-sn-glycero-3-phosphate + an acyl-CoA = a 1,2-diacyl-sn-glycero-3-phosphate + CoA [RHEA:19709]
  Location: Membrane; Multi-pass membrane protein
Step 3 of 3: Phosphatidate cytidylyltransferase 1, gene CDS1 (At1g62430), UniProt O04928, EC 2.7.7.41
  a 1,2-diacyl-sn-glycero-3-phosphate + CTP + H(+) = a CDP-1,2-diacyl-sn-glycerol + diphosphate [RHEA:16229] PMID:20442275
  Cofactors: Mg(2+)
  Location: Membrane; Multi-pass membrane protein
  Evidence for the pathway: experimental (PMID:20442275)
Step 3 of 3: Phosphatidate cytidylyltransferase 2, gene CDS2 (At4g22340), UniProt O49639, EC 2.7.7.41
  a 1,2-diacyl-sn-glycero-3-phosphate + CTP + H(+) = a CDP-1,2-diacyl-sn-glycerol + diphosphate [RHEA:16229] PMID:20442275
  Cofactors: Mg(2+)
  Location: Membrane; Multi-pass membrane protein
  Function: May be involved in the synthesis of minor phospholipids and in modulation of IP3-mediated signal transduction.
  Evidence for the pathway: experimental (PMID:20442275)
Step 3 of 3: Phosphatidate cytidylyltransferase 3, gene CDS3 (At4g26770), UniProt Q1PE48, EC 2.7.7.41
  a 1,2-diacyl-sn-glycero-3-phosphate + CTP + H(+) = a CDP-1,2-diacyl-sn-glycerol + diphosphate [RHEA:16229] PMID:20442275
  Cofactors: Mg(2+)
  Location: Membrane; Multi-pass membrane protein
  Evidence for the pathway: experimental (PMID:20442275)
Step 3 of 3: Phosphatidate cytidylyltransferase 4, chloroplastic, gene CDS4 (At2g45150), UniProt Q94A03, EC 2.7.7.41
  a 1,2-diacyl-sn-glycero-3-phosphate + CTP + H(+) = a CDP-1,2-diacyl-sn-glycerol + diphosphate [RHEA:16229] PMID:20442275
  Cofactors: Mg(2+)
  Regulation: Highest activities is obtained at about 30 mM CTP and 2 mM phosphatidic acid (PA).
  Location: Plastid, chloroplast membrane; Multi-pass membrane protein
  Function: May be involved in the synthesis of minor phospholipids and in modulation of IP3-mediated signal transduction. Promotes the biosynthesis of plastidial phosphatidylglycerol (PG) which is required for structure and function of thylakoid membranes and, hence, for photoautotrophic growth.
  Evidence for the pathway: experimental (PMID:20442275)
Step 3 of 3: Phosphatidate cytidylyltransferase 5, chloroplastic, gene CDS5 (At3g60620), UniProt Q9M001, EC 2.7.7.41
  a 1,2-diacyl-sn-glycero-3-phosphate + CTP + H(+) = a CDP-1,2-diacyl-sn-glycerol + diphosphate [RHEA:16229] PMID:20442275
  Cofactors: Mg(2+)
  Regulation: Highest activities is obtained at about 30 mM CTP and 2 mM phosphatidic acid (PA).
  Location: Plastid, chloroplast membrane; Multi-pass membrane protein
  Evidence for the pathway: experimental (PMID:20442275)
